A KEGG ortholog group

[Pathways]
  Endocytosis (map04144)

[Functional classification]
  KEGG Orthology (KO) > Brite Hierarchies > Protein families: genetic information processing > Membrane trafficking
  KEGG Orthology (KO) > Brite Hierarchies > Protein families: signaling and cellular processes > Domain-containing proteins not elsewhere classified
  Membrane trafficking > Endosome - Golgi transport > Others > Others
  Domain-containing proteins not elsewhere classified > Phox homology (PX) domain-containing proteins > Sorting nexins

Name of this ortholog: sorting nexin-3/12
KEGG ortholog K17918
Symbol: SNX3_12

[Genes in model organisms]
  Homo sapiens (human): SNX12, SNX3
  Mus musculus (house mouse): Snx3, Snx12
  Drosophila melanogaster (fruit fly): Snx3
  Caenorhabditis elegans (nematode): snx-3
  Saccharomyces cerevisiae (budding yeast): SNX3
  Rattus norvegicus (rat): Snx12, Snx3
  Danio rerio (zebrafish): snx12, snx3
  Schizosaccharomyces pombe (fission yeast): snx3

[Cross-references]
  COG: COG5391

[References]
  Xu Y et al. SNX3 regulates endosomal function through its PX-domain-mediated interaction with PtdIns(3)P. Nat Cell Biol 3:658-66 (2001) doi:10.1038/35083051
  Pons V et al. SNX12 role in endosome membrane transport. PLoS One 7:e38949 (2012) doi:10.1371/journal.pone.0038949
